Enzyme class EC 6.1.2.-: Ligases > Forming carbon-oxygen bonds > Acid--alcohol ligases (ester synthases)

Members:

- EC 6.1.2.1: D-alanine--(R)-lactate ligase. (R)-lactate + D-alanine + ATP = D-alanyl-(R)-lactate + ADP + phosphate
- EC 6.1.2.2: nebramycin 5' synthase. (1) tobramycin + carbamoyl phosphate + ATP + H2O = nebramycin 5' + AMP + phosphate + diphosphate + H(+). (2) kanamycin A + carbamoyl phosphate + ATP + H2O = 6''-O-carbamoylkanamycin A + AMP + phosphate + diphosphate + H(+)
